Drug: Vidarabine phosphate (USAN)
KEGG drug D06299

## Properties
* Formula: C10H14N5O7P
* Exact mass: 347.0631
* Mol weight: 347.22

## Efficacy
* Antiviral, DNA polymerase ihibitor

## Targets
* Herpesvirus DNA polymerase

## Pathways of the targets
* Viral replication (ko03240)

## Class
* Antiviral
* DG01440  Arabinofuranosyl type antiviral
* DG02840  Anti-herpesvirus agent

## Classification
* Anatomical Therapeutic Chemical (ATC) classification > J ANTIINFECTIVES FOR SYSTEMIC USE > J05 ANTIVIRALS FOR SYSTEMIC USE > J05A DIRECT ACTING ANTIVIRALS > J05AB Nucleosides and nucleotides excl. reverse transcriptase inhibitors > J05AB03 Vidarabine
* Anatomical Therapeutic Chemical (ATC) classification > S SENSORY ORGANS > S01 OPHTHALMOLOGICALS > S01A ANTIINFECTIVES > S01AD Antivirals > S01AD06 Vidarabine
* Drug groups > Antiviral > DG01440  Arabinofuranosyl type antiviral > DG00645  Vidarabine
* Drug groups > Antiviral > DG02840  Anti-herpesvirus agent > DG00645  Vidarabine
* Antimicrobials > Antivirals > Genome replication inhibitor > Herpesvirus DNA polymerase inhibitor

## Comment
* Arabinofuranosyl derivative
* ATC code: J05AB03 S01AD06
* Chemical structure group: DG00645
* Product (DG00645): D06298<JP>

## Cross-references
* CAS: 29984-33-6
* PubChem: 47207956
* PDB-CCD: A5O[PDBj]
* LigandBox: D06299
* J-GLOBAL: J17.878K
